Ortholog: TLR adapter interacting with SLC15A4 on the lysosome
KEGG ortholog K28775
Symbol: TASL

Genes in model organisms:
- Homo sapiens (human): TASL
- Rattus norvegicus (rat): Tasl, 681325
